Organism: Chlorobium limicola (strain DSM 245 / NBRC 103803 / 6330)

Sub-pathway: 1,4-dihydroxy-2-naphthoate from chorismate
Step 2 of 7: 2-succinyl-5-enolpyruvyl-6-hydroxy-3-cyclohexene-1-carboxylate synthase, gene menD (Clim_2048), UniProt B3EG68, EC 2.2.1.9
  isochorismate + 2-oxoglutarate + H(+) = 5-enolpyruvoyl-6-hydroxy-2-succinyl-cyclohex-3-ene-1-carboxylate + CO2 [RHEA:25593]
  Cofactors: Mg(2+), Mn(2+), thiamine diphosphate
  Function: Catalyzes the thiamine diphosphate-dependent decarboxylation of 2-oxoglutarate and the subsequent addition of the resulting succinic semialdehyde-thiamine pyrophosphate anion to isochorismate to yield 2-succinyl-5-enolpyruvyl-6-hydroxy-3-cyclohexene-1-carboxylate (SEPHCHC).
  Evidence for the pathway: by sequence model

Pathway: 1,4-dihydroxy-2-naphthoate biosynthesis (quinol/quinone metabolism) in Chlorobium limicola (strain DSM 245 / NBRC 103803 / 6330).
